Pre‐ and post‐conditioning with poly I:C exerts neuroprotective effect against cerebral ischemia injury in animal models: A systematic review and meta‐analysis
Pre‐ and post‐conditioning with poly I:C exerts neuroprotective effect against cerebral ischemia injury in animal models: A systematic review and meta‐analysis. Zeeshan Ahmad Khan, et al. CNS Neurosci Ther. 2022 Aug;28(8):1168-1182. PMC9253751, F9

Toll‐like receptor cell signaling pathways. Every TLR family member, except TLR3, uses the MyD88‐dependent signaling pathway. TRAP bridges MyD88 to TLR1/6/2/4 and felicitates their interactions with TRAF6. TRAF6 activates the complex of TAK1 which activates both the IKK complex and MAPK. IKKs induce translocation of NF‐κB to the nucleus where pro‐inflammatory gene expression is triggered. MAPKs cause the AP‐1 nuclear translocation. TLR 7/8 and 9 activate MyD88 initiates the translocation of IRF7 to the nucleus and leads to IFN expression. TLR3 and TLR4 recruit TRIF and lead to translocation of IRF3/IRF7 and NF‐κB to the nucleus resulting in the expression of various IFNs and cytokines. Furthermore, TRIF can interact with TRAF6 through an effect on RIP‐1, which is followed by NF‐κB activation and production of the proinflammatory complex. TLR, Toll‐like receptor; MyD88, myeloid differentiation primary response gene 88; TRAP, transmembrane adaptor protein; TAK1, transforming growth factor beta‐activated kinase 1; MAPK, mitogen‐activated protein kinases; IKKs, inhibitory kappa B kinases; NF‐κB, nuclear factor‐kappa B; AP‐1, activator protein 1; IRF7, interferon regulatory factor 3; IFNs, interferons; RIP‐1, receptor‐interacting serine/threonine–protein kinase 1

Possible Homo sapiens genes, matched automatically to the figure's text: TLR9, TRAF6, IRF7, 100187907, MYD88, IRAK4, TBK1, IRF3, TNF
Possible Mus musculus genes, matched automatically to the figure's text: Tlr9, Tlr1, Tlr6, Traf6, Irf7, Tlr8, Tlr7, Tlr2, Myd88, Irak4, Tbk1, Irf3, Tlr3, Tnf
